MNXR171705: reaction in the MetaNetX namespace

Reaction: UDP (MNXM1102128) + H(+) (MNXM1) + dehydroepiandrosterone 3-beta-D-glucoside (MNXM747833) = UDP-alpha-D-glucose (MNXM1364019) + 3beta-hydroxyandrost-5-en-17-one (MNXM731293)
Mass and charge balanced.

The same reaction in each source database:
- Rhea 61812: 3beta-hydroxyandrost-5-en-17-one + UDP-alpha-D-glucose = dehydroepiandrosterone 3-beta-D-glucoside + UDP + H(+)
